MNXR169671: reaction in the MetaNetX namespace

Reaction: L-leucine (MNXM1106761) + (9Z)-octadecenoate (MNXM1364393) = N-(9Z-octadecenoyl)-L-leucine (MNXM63924) + H2O (WATER)
Mass and charge balanced.
Compounds:
- L-leucine (MNXM1106761; chebi:57427), C6H13NO2, charge 0, SMILES CC(C)C[C@H]([NH3+])C(=O)[O-]
- (9Z)-octadecenoate (MNXM1364393; chebi:30823), C18H33O2, charge -1, SMILES CCCCCCCC/C=C\CCCCCCCC(=O)[O-]
- N-(9Z-octadecenoyl)-L-leucine (MNXM63924; chebi:134035), C24H44NO3, charge -1, SMILES CCCCCCCC/C=C\CCCCCCCC(=O)N[C@@H](CC(C)C)C(=O)[O-]
- H2O (WATER; mnx:WATER), H2O, charge 0, SMILES [H]O[H]

The same reaction in each source database:
- Rhea 51360: N-(9Z-octadecenoyl)-L-leucine + H2O = L-leucine + (9Z)-octadecenoate
